Food Preservatives
Rattus norvegicus, Comparative Toxicogenomics Database, MeSH D005520

Interactions in context:
- [[Phytochemicals co-treated with Environmental Pollutants co-treated with Food Preservatives co-treated with Plasticizers co-treated with Sunscreening Agents co-treated with Insecticides co-treated with Fungicides, Industrial co-treated with Herbicides] affects the susceptibility to perfluoro-n-nonanoic acid] which results in decreased expression of BDNF protein (PMID 25588985)
- [perfluoro-n-nonanoic acid co-treated with [Phytochemicals co-treated with Environmental Pollutants co-treated with Food Preservatives co-treated with Plasticizers co-treated with Sunscreening Agents co-treated with Insecticides co-treated with Fungicides, Industrial co-treated with Herbicides]] results in increased expression of CYP19A1 mRNA (PMID 25588985)
- [perfluoro-n-nonanoic acid co-treated with [Phytochemicals co-treated with Environmental Pollutants co-treated with Food Preservatives co-treated with Plasticizers co-treated with Sunscreening Agents co-treated with Insecticides co-treated with Fungicides, Industrial co-treated with Herbicides]] results in decreased expression of FSHB protein (PMID 25588985)
- [perfluoro-n-nonanoic acid co-treated with [Phytochemicals co-treated with Environmental Pollutants co-treated with Food Preservatives co-treated with Plasticizers co-treated with Sunscreening Agents co-treated with Insecticides co-treated with Fungicides, Industrial co-treated with Herbicides]] results in decreased expression of HSD11B1 mRNA (PMID 25588985)
- [perfluoro-n-nonanoic acid co-treated with [Phytochemicals co-treated with Environmental Pollutants co-treated with Food Preservatives co-treated with Plasticizers co-treated with Sunscreening Agents co-treated with Insecticides co-treated with Fungicides, Industrial co-treated with Herbicides]] results in decreased expression of HSD17B3 mRNA (PMID 25588985)
- [Food Preservatives results in increased abundance of boric acid] which results in increased expression of IFNG mRNA (PMID 32179172)
- [Food Preservatives results in increased abundance of Butylated Hydroxyanisole] which results in increased expression of IFNG mRNA (PMID 32179172)
- [Food Preservatives results in increased abundance of calcium propionate] which results in increased expression of IFNG mRNA (PMID 32179172)
- [Food Preservatives results in increased abundance of Sodium Benzoate] which results in increased expression of IFNG mRNA (PMID 32179172)
- [Food Preservatives results in increased abundance of Sorbic Acid] which results in increased expression of IFNG mRNA (PMID 32179172)
- [Food Preservatives results in increased abundance of boric acid] which results in increased expression of IL10 mRNA (PMID 32179172)
- [Food Preservatives results in increased abundance of Butylated Hydroxyanisole] which results in increased expression of IL10 mRNA (PMID 32179172)
- [Food Preservatives results in increased abundance of calcium propionate] which results in increased expression of IL10 mRNA (PMID 32179172)
- [Food Preservatives results in increased abundance of Sodium Benzoate] which results in increased expression of IL10 mRNA (PMID 32179172)
- [Food Preservatives results in increased abundance of Sorbic Acid] which results in increased expression of IL10 mRNA (PMID 32179172)
- [Food Preservatives results in increased abundance of boric acid] which results in increased expression of IL1B mRNA (PMID 32179172)
- [Food Preservatives results in increased abundance of Butylated Hydroxyanisole] which results in increased expression of IL1B mRNA (PMID 32179172)
- [Food Preservatives results in increased abundance of calcium propionate] which results in increased expression of IL1B mRNA (PMID 32179172)
- [Food Preservatives results in increased abundance of Sodium Benzoate] which results in increased expression of IL1B mRNA (PMID 32179172)
- [Food Preservatives results in increased abundance of Sorbic Acid] which results in increased expression of IL1B mRNA (PMID 32179172)
- [Food Preservatives results in increased abundance of boric acid] which results in increased expression of IL6 mRNA (PMID 32179172)
- [Food Preservatives results in increased abundance of Butylated Hydroxyanisole] which results in increased expression of IL6 mRNA (PMID 32179172)
- [Food Preservatives results in increased abundance of calcium propionate] which results in increased expression of IL6 mRNA (PMID 32179172)
- [Food Preservatives results in increased abundance of Sodium Benzoate] which results in increased expression of IL6 mRNA (PMID 32179172)
- [Food Preservatives results in increased abundance of Sorbic Acid] which results in increased expression of IL6 mRNA (PMID 32179172)
- [perfluoro-n-nonanoic acid co-treated with [Phytochemicals co-treated with Environmental Pollutants co-treated with Food Preservatives co-treated with Plasticizers co-treated with Sunscreening Agents co-treated with Insecticides co-treated with Fungicides, Industrial co-treated with Herbicides]] results in decreased expression of LHB protein (PMID 25588985)
- [[Phytochemicals co-treated with Environmental Pollutants co-treated with Food Preservatives co-treated with Plasticizers co-treated with Sunscreening Agents co-treated with Insecticides co-treated with Fungicides, Industrial co-treated with Herbicides] affects the susceptibility to perfluoro-n-nonanoic acid] which results in decreased expression of POMC protein modified form (PMID 25588985)
- [[Phytochemicals co-treated with Environmental Pollutants co-treated with Food Preservatives co-treated with Plasticizers co-treated with Sunscreening Agents co-treated with Insecticides co-treated with Fungicides, Industrial co-treated with Herbicides] affects the susceptibility to perfluoro-n-nonanoic acid] which results in decreased expression of PRL protein (PMID 25588985)
- [perfluoro-n-nonanoic acid co-treated with [Phytochemicals co-treated with Environmental Pollutants co-treated with Food Preservatives co-treated with Plasticizers co-treated with Sunscreening Agents co-treated with Insecticides co-treated with Fungicides, Industrial co-treated with Herbicides]] results in increased expression of SLC22A6 protein (PMID 25588985)
- [Phytochemicals co-treated with Environmental Pollutants co-treated with Food Preservatives co-treated with Plasticizers co-treated with Sunscreening Agents co-treated with Insecticides co-treated with Fungicides, Industrial co-treated with Herbicides] inhibits the reaction [perfluoro-n-nonanoic acid results in decreased expression of SLCO4C1 protein] (PMID 25588985)
- [Food Preservatives results in increased abundance of boric acid] which results in increased expression of TNF mRNA (PMID 32179172)
- [Food Preservatives results in increased abundance of Butylated Hydroxyanisole] which results in increased expression of TNF mRNA (PMID 32179172)
- [Food Preservatives results in increased abundance of calcium propionate] which results in increased expression of TNF mRNA (PMID 32179172)
- [Food Preservatives results in increased abundance of Sodium Benzoate] which results in increased expression of TNF mRNA (PMID 32179172)
- [Food Preservatives results in increased abundance of Sorbic Acid] which results in increased expression of TNF mRNA (PMID 32179172)

Effects on cell and tissue processes:
- [Food Preservatives results in increased abundance of boric acid] which results in increased negative regulation of humoral immune response mediated by circulating immunoglobulin, in Serum (PMID 32179172)
- [Food Preservatives results in increased abundance of Butylated Hydroxyanisole] which results in increased negative regulation of humoral immune response mediated by circulating immunoglobulin, in Serum (PMID 32179172)
- [Food Preservatives results in increased abundance of calcium propionate] which results in increased negative regulation of humoral immune response mediated by circulating immunoglobulin, in Serum (PMID 32179172)
- [Food Preservatives results in increased abundance of Sodium Benzoate] which results in increased negative regulation of humoral immune response mediated by circulating immunoglobulin, in Serum (PMID 32179172)
- [Food Preservatives results in increased abundance of Sorbic Acid] which results in increased negative regulation of humoral immune response mediated by circulating immunoglobulin, in Serum (PMID 32179172)
- [Food Preservatives results in increased abundance of boric acid] which results in increased negative regulation of innate immune response, in Serum (PMID 32179172)
- [Food Preservatives results in increased abundance of Butylated Hydroxyanisole] which results in increased negative regulation of innate immune response, in Serum (PMID 32179172)
- [Food Preservatives results in increased abundance of calcium propionate] which results in increased negative regulation of innate immune response, in Serum (PMID 32179172)
- [Food Preservatives results in increased abundance of Sodium Benzoate] which results in increased negative regulation of innate immune response, in Serum (PMID 32179172)
- [Food Preservatives results in increased abundance of Sorbic Acid] which results in increased negative regulation of innate immune response, in Serum (PMID 32179172)
- [Food Preservatives results in increased abundance of boric acid] which results in increased negative regulation of lysozyme activity, in Serum (PMID 32179172)
- [Food Preservatives results in increased abundance of Butylated Hydroxyanisole] which results in increased negative regulation of lysozyme activity, in Serum (PMID 32179172)
- [Food Preservatives results in increased abundance of calcium propionate] which results in increased negative regulation of lysozyme activity, in Serum (PMID 32179172)
- [Food Preservatives results in increased abundance of Sodium Benzoate] which results in increased negative regulation of lysozyme activity, in Serum (PMID 32179172)
- [Food Preservatives results in increased abundance of Sorbic Acid] which results in increased negative regulation of lysozyme activity, in Serum (PMID 32179172)
- [Food Preservatives results in increased abundance of boric acid] which results in increased negative regulation of phagocytosis, in Serum, Neutrophils (PMID 32179172)
- [Food Preservatives results in increased abundance of Butylated Hydroxyanisole] which results in increased negative regulation of phagocytosis, in Serum, Neutrophils (PMID 32179172)
- [Food Preservatives results in increased abundance of calcium propionate] which results in increased negative regulation of phagocytosis, in Serum, Neutrophils (PMID 32179172)
- [Food Preservatives results in increased abundance of Sodium Benzoate] which results in increased negative regulation of phagocytosis, in Serum, Neutrophils (PMID 32179172)
- [Food Preservatives results in increased abundance of Sorbic Acid] which results in increased negative regulation of phagocytosis, in Serum, Neutrophils (PMID 32179172)
- [[Food Preservatives results in increased abundance of boric acid] which results in increased positive regulation of interleukin-4 production] which results in increased secretion of IL4 protein, in Serum (PMID 32179172)
- [[Food Preservatives results in increased abundance of Butylated Hydroxyanisole] which results in increased positive regulation of interleukin-4 production] which results in increased secretion of IL4 protein, in Serum (PMID 32179172)
- [[Food Preservatives results in increased abundance of calcium propionate] which results in increased positive regulation of interleukin-4 production] which results in increased secretion of IL4 protein, in Serum (PMID 32179172)
- [[Food Preservatives results in increased abundance of Sodium Benzoate] which results in increased positive regulation of interleukin-4 production] which results in increased secretion of IL4 protein, in Serum (PMID 32179172)
- [[Food Preservatives results in increased abundance of Sorbic Acid] which results in increased positive regulation of interleukin-4 production] which results in increased secretion of IL4 protein, in Serum (PMID 32179172)
